NELFB (negative elongation factor complex member B)
Homo sapiens, TRRUST v2

Content: regulatory links found by sentence-based text mining and checked by hand

Repressed targets (1):
- TFF1 (trefoil factor 1): PMID 16452188, 17043641
